Compound: (+/-)-Bocconarborine B
KEGG compound C12197

[Properties]
* Formula: C44H36N2O9
* Exact mass: 736.2421
* Mol weight: 736.7646

[Cross-references]
* PubChem: 14343
* ChEBI: 31024
* NIKKAJI: J2.781.387I
